Curated chemical-gene interactions, Comparative Toxicogenomics Database (part 1 of 7)
Organism: Mus musculus

The compound results in increased expression of protein:
- Fasl, Ifng, Il10, Il13, Il17a, Il1a, Il1b, Il2, Il3, Il5, Il6, Il9, Tnf (PMID 20431929)
- Ccnd1, Nos2, Ptgs2 (PMID 20681671)
- Akr1b1, Hmox1 (PMID 21355597)
- H2ax, Mki67 (PMID 38563870)
- Lep (PMID 19914226)
- Ptp4a3 (PMID 23555575)

The compound results in increased expression of mRNA:
- Ccnd1, Mmp7, Nos2, Ptgs2 (PMID 20681671)
- Akr1b1, Gsr, Hmox1 (PMID 21355597)
- Ptp4a3 (PMID 23555575)

The compound results in decreased expression of mRNA:
- Cyp1a2, Cyp2e1, Cyp3a11 (PMID 18038451)

The compound affects the expression of mRNA:
- Igf1, Igf1r, Igf2 (PMID 22223845)

The compound results in increased phosphorylation of protein:
- Gsk3b (PMID 20681671)
- Rela (PMID 21355597)

The compound results in increased activity of protein:
- MMP26, Mmp7 (PMID 20681671)

The compound results in decreased expression of protein:
- Cdh1 (PMID 20681671)

Interactions in context:
- [titanium dioxide co-treated with the compound co-treated with Dextran Sulfate] results in increased expression of ABAT mRNA (PMID 29950665)
- [titanium dioxide co-treated with the compound co-treated with Dextran Sulfate] results in decreased expression of ABCA1 mRNA (PMID 29950665)
- [titanium dioxide co-treated with the compound co-treated with Dextran Sulfate] results in decreased expression of ABCA17 mRNA (PMID 29950665)
- [titanium dioxide co-treated with the compound co-treated with Dextran Sulfate] results in increased expression of ABCB1A mRNA (PMID 29950665)
- [titanium dioxide co-treated with the compound co-treated with Dextran Sulfate] results in increased expression of ABCB1B mRNA (PMID 29950665)
- [titanium dioxide co-treated with the compound co-treated with Dextran Sulfate] results in increased expression of ABCB4 mRNA (PMID 29950665)
- [titanium dioxide co-treated with the compound co-treated with Dextran Sulfate] results in increased expression of ABCB6 mRNA (PMID 29950665)
- [titanium dioxide co-treated with the compound co-treated with Dextran Sulfate] results in increased expression of ABCC10 mRNA (PMID 29950665)
- [titanium dioxide co-treated with the compound co-treated with Dextran Sulfate] results in increased expression of ABCC3 mRNA (PMID 29950665)
- [titanium dioxide co-treated with the compound co-treated with Dextran Sulfate] results in decreased expression of ABCC4 mRNA (PMID 29950665)
- [titanium dioxide co-treated with the compound co-treated with Dextran Sulfate] results in increased expression of ABCC5 mRNA (PMID 29950665)
- [titanium dioxide co-treated with the compound co-treated with Dextran Sulfate] results in increased expression of ABCC6 mRNA (PMID 29950665)
- [titanium dioxide co-treated with the compound co-treated with Dextran Sulfate] results in decreased expression of ABCC9 mRNA (PMID 29950665)
- [titanium dioxide co-treated with the compound co-treated with Dextran Sulfate] results in decreased expression of ABCG1 mRNA (PMID 29950665)
- [titanium dioxide co-treated with the compound co-treated with Dextran Sulfate] results in increased expression of ABCG2 mRNA (PMID 29950665)
- [titanium dioxide co-treated with the compound co-treated with Dextran Sulfate] results in increased expression of ACAA1A mRNA (PMID 29950665)
- [titanium dioxide co-treated with the compound co-treated with Dextran Sulfate] results in increased expression of ACAA1B mRNA (PMID 29950665)
- [titanium dioxide co-treated with the compound co-treated with Dextran Sulfate] results in increased expression of ACAA2 mRNA (PMID 29950665)
- [titanium dioxide co-treated with the compound co-treated with Dextran Sulfate] results in increased expression of ACADS mRNA (PMID 29950665)
- [titanium dioxide co-treated with the compound co-treated with Dextran Sulfate] results in increased expression of ACADSB mRNA (PMID 29950665)
- [titanium dioxide co-treated with the compound co-treated with Dextran Sulfate] results in decreased expression of ACE mRNA (PMID 29950665)
- [titanium dioxide co-treated with the compound co-treated with Dextran Sulfate] results in decreased expression of ACHE mRNA (PMID 29950665)
- [titanium dioxide co-treated with the compound co-treated with Dextran Sulfate] results in decreased expression of ACKR1 mRNA (PMID 29950665)
- [titanium dioxide co-treated with the compound co-treated with Dextran Sulfate] results in decreased expression of ACKR2 mRNA (PMID 29950665)
- [titanium dioxide co-treated with the compound co-treated with Dextran Sulfate] results in decreased expression of ACKR3 mRNA (PMID 29950665)
- [titanium dioxide co-treated with the compound co-treated with Dextran Sulfate] results in increased expression of ACKR4 mRNA (PMID 29950665)
- [titanium dioxide co-treated with the compound co-treated with Dextran Sulfate] results in increased expression of ACSBG2 mRNA (PMID 29950665)
- [titanium dioxide co-treated with the compound co-treated with Dextran Sulfate] results in decreased expression of ACSM1 mRNA (PMID 29950665)
- [titanium dioxide co-treated with the compound co-treated with Dextran Sulfate] results in increased expression of ACSS1 mRNA (PMID 29950665)
- [titanium dioxide co-treated with the compound co-treated with Dextran Sulfate] results in increased expression of ACSS2 mRNA (PMID 29950665)
- [titanium dioxide co-treated with the compound co-treated with Dextran Sulfate] results in decreased expression of ACTN1 mRNA (PMID 29950665)
- [titanium dioxide co-treated with the compound co-treated with Dextran Sulfate] results in decreased expression of ACTN2 mRNA (PMID 29950665)
- [titanium dioxide co-treated with the compound co-treated with Dextran Sulfate] results in decreased expression of ACVR1 mRNA (PMID 29950665)
- [titanium dioxide co-treated with the compound co-treated with Dextran Sulfate] results in decreased expression of ADAMTS1 mRNA (PMID 29950665)
- [titanium dioxide co-treated with the compound co-treated with Dextran Sulfate] results in decreased expression of ADAMTS14 mRNA (PMID 29950665)
- [titanium dioxide co-treated with the compound co-treated with Dextran Sulfate] results in decreased expression of ADAMTS2 mRNA (PMID 29950665)
- [titanium dioxide co-treated with the compound co-treated with Dextran Sulfate] results in decreased expression of ADAMTS4 mRNA (PMID 29950665)
- [titanium dioxide co-treated with the compound co-treated with Dextran Sulfate] results in decreased expression of ADAMTS5 mRNA (PMID 29950665)
- [titanium dioxide co-treated with the compound co-treated with Dextran Sulfate] results in decreased expression of ADCY2 mRNA (PMID 29950665)
- [titanium dioxide co-treated with the compound co-treated with Dextran Sulfate] results in decreased expression of ADCY4 mRNA (PMID 29950665)
- [titanium dioxide co-treated with the compound co-treated with Dextran Sulfate] results in increased expression of ADCY6 mRNA (PMID 29950665)
- [titanium dioxide co-treated with the compound co-treated with Dextran Sulfate] results in decreased expression of ADCY7 mRNA (PMID 29950665)
- [titanium dioxide co-treated with the compound co-treated with Dextran Sulfate] results in decreased expression of ADCYAP1 mRNA (PMID 29950665)
- [titanium dioxide co-treated with the compound co-treated with Dextran Sulfate] results in increased expression of ADCYAP1R1 mRNA (PMID 29950665)
- [titanium dioxide co-treated with the compound co-treated with Dextran Sulfate] results in decreased expression of ADGRA2 mRNA (PMID 29950665)
- [titanium dioxide co-treated with the compound co-treated with Dextran Sulfate] results in increased expression of ADGRB1 mRNA (PMID 29950665)
- [titanium dioxide co-treated with the compound co-treated with Dextran Sulfate] results in decreased expression of ADGRE5 mRNA (PMID 29950665)
- [titanium dioxide co-treated with the compound co-treated with Dextran Sulfate] results in decreased expression of ADGRF1 mRNA (PMID 29950665)
- [titanium dioxide co-treated with the compound co-treated with Dextran Sulfate] results in decreased expression of ADGRF5 mRNA (PMID 29950665)
- [titanium dioxide co-treated with the compound co-treated with Dextran Sulfate] results in decreased expression of ADH1 mRNA (PMID 29950665)
- [titanium dioxide co-treated with the compound co-treated with Dextran Sulfate] results in increased expression of ADH5 mRNA (PMID 29950665)
- [titanium dioxide co-treated with the compound co-treated with Dextran Sulfate] results in decreased expression of ADM mRNA (PMID 29950665)
- [titanium dioxide co-treated with the compound co-treated with Dextran Sulfate] results in decreased expression of ADORA2A mRNA (PMID 29950665)
- [titanium dioxide co-treated with the compound co-treated with Dextran Sulfate] affects the expression of ADORA2B mRNA (PMID 29950665)
- [titanium dioxide co-treated with the compound co-treated with Dextran Sulfate] results in decreased expression of ADORA3 mRNA (PMID 29950665)
- [titanium dioxide co-treated with the compound co-treated with Dextran Sulfate] results in increased expression of ADRA2A mRNA (PMID 29950665)
- [titanium dioxide co-treated with the compound co-treated with Dextran Sulfate] results in decreased expression of ADRB2 mRNA (PMID 29950665)
- [titanium dioxide co-treated with the compound co-treated with Dextran Sulfate] results in decreased expression of AGT mRNA (PMID 29950665)
- [titanium dioxide co-treated with the compound co-treated with Dextran Sulfate] results in decreased expression of AKAP12 mRNA (PMID 29950665)
- [titanium dioxide co-treated with the compound co-treated with Dextran Sulfate] results in decreased expression of AKAP5 mRNA (PMID 29950665)
- pterostilbene inhibits the reaction [the compound results in increased expression of AKR1B1 mRNA] (PMID 21355597)
- pterostilbene inhibits the reaction [the compound results in increased expression of AKR1B1 protein] (PMID 21355597)
- Resveratrol inhibits the reaction [the compound results in increased expression of AKR1B1 mRNA] (PMID 21355597)
- Resveratrol inhibits the reaction [the compound results in increased expression of AKR1B1 protein] (PMID 21355597)
- [titanium dioxide co-treated with the compound co-treated with Dextran Sulfate] results in decreased expression of AKR1B1 mRNA (PMID 29950665)
- [titanium dioxide co-treated with the compound co-treated with Dextran Sulfate] results in increased expression of AKR1C12 mRNA (PMID 29950665)
- [titanium dioxide co-treated with the compound co-treated with Dextran Sulfate] results in increased expression of AKR1C13 mRNA (PMID 29950665)
- [titanium dioxide co-treated with the compound co-treated with Dextran Sulfate] results in increased expression of AKR1C14 mRNA (PMID 29950665)
- [titanium dioxide co-treated with the compound co-treated with Dextran Sulfate] results in increased expression of AKR1C18 mRNA (PMID 29950665)
- [titanium dioxide co-treated with the compound co-treated with Dextran Sulfate] results in increased expression of AKR1C19 mRNA (PMID 29950665)
- [titanium dioxide co-treated with the compound co-treated with Dextran Sulfate] results in decreased expression of ALB mRNA (PMID 29950665)
- [titanium dioxide co-treated with the compound co-treated with Dextran Sulfate] results in increased expression of ALDH1A1 mRNA (PMID 29950665)
- [titanium dioxide co-treated with the compound co-treated with Dextran Sulfate] results in increased expression of ALDH1A7 mRNA (PMID 29950665)
- [titanium dioxide co-treated with the compound co-treated with Dextran Sulfate] results in increased expression of ALDH1B1 mRNA (PMID 29950665)
- [titanium dioxide co-treated with the compound co-treated with Dextran Sulfate] results in increased expression of ALDH2 mRNA (PMID 29950665)
- [titanium dioxide co-treated with the compound co-treated with Dextran Sulfate] results in increased expression of ALDH3A2 mRNA (PMID 29950665)
- [titanium dioxide co-treated with the compound co-treated with Dextran Sulfate] results in decreased expression of ALOX12B mRNA (PMID 29950665)
- [titanium dioxide co-treated with the compound co-treated with Dextran Sulfate] results in decreased expression of ALOX5 mRNA (PMID 29950665)
- [titanium dioxide co-treated with the compound co-treated with Dextran Sulfate] results in decreased expression of ALOX5AP mRNA (PMID 29950665)
- [titanium dioxide co-treated with the compound co-treated with Dextran Sulfate] results in decreased expression of ALPL mRNA (PMID 29950665)
- [titanium dioxide co-treated with the compound co-treated with Dextran Sulfate] results in decreased expression of ANGPT4 mRNA (PMID 29950665)
- [titanium dioxide co-treated with the compound co-treated with Dextran Sulfate] results in decreased expression of ANO1 mRNA (PMID 29950665)
- [titanium dioxide co-treated with the compound co-treated with Dextran Sulfate] results in increased expression of ANO10 mRNA (PMID 29950665)
- [titanium dioxide co-treated with the compound co-treated with Dextran Sulfate] results in decreased expression of ANO6 mRNA (PMID 29950665)
- [titanium dioxide co-treated with the compound co-treated with Dextran Sulfate] results in increased expression of ANO7 mRNA (PMID 29950665)
- [titanium dioxide co-treated with the compound co-treated with Dextran Sulfate] results in increased expression of ANO9 mRNA (PMID 29950665)
- [titanium dioxide co-treated with the compound co-treated with Dextran Sulfate] results in decreased expression of ANXA1 mRNA (PMID 29950665)
- [titanium dioxide co-treated with the compound co-treated with Dextran Sulfate] results in increased expression of ANXA4 mRNA (PMID 29950665)
- [titanium dioxide co-treated with the compound co-treated with Dextran Sulfate] results in decreased expression of AP1M1 mRNA (PMID 29950665)
- [titanium dioxide co-treated with the compound co-treated with Dextran Sulfate] results in decreased expression of APLN mRNA (PMID 29950665)
- [titanium dioxide co-treated with the compound co-treated with Dextran Sulfate] results in increased expression of APOB mRNA (PMID 29950665)
- [titanium dioxide co-treated with the compound co-treated with Dextran Sulfate] results in decreased expression of APP mRNA (PMID 29950665)
- [titanium dioxide co-treated with the compound co-treated with Dextran Sulfate] results in increased expression of AQP1 mRNA (PMID 29950665)
- [titanium dioxide co-treated with the compound co-treated with Dextran Sulfate] results in increased expression of AQP11 mRNA (PMID 29950665)
- [titanium dioxide co-treated with the compound co-treated with Dextran Sulfate] results in decreased expression of AQP2 mRNA (PMID 29950665)
- [titanium dioxide co-treated with the compound co-treated with Dextran Sulfate] results in decreased expression of AQP3 mRNA (PMID 29950665)
- [titanium dioxide co-treated with the compound co-treated with Dextran Sulfate] results in increased expression of AQP8 mRNA (PMID 29950665)
- [titanium dioxide co-treated with the compound co-treated with Dextran Sulfate] results in decreased expression of AQP9 mRNA (PMID 29950665)
- [titanium dioxide co-treated with the compound co-treated with Dextran Sulfate] results in decreased expression of AR mRNA (PMID 29950665)
- [the compound co-treated with Dextran Sulfate] results in increased expression of ARG1 mRNA (PMID 25026504)
- [the compound co-treated with Dextran Sulfate] results in increased expression of ARG1 protein (PMID 25026504)
- isoliquiritigenin inhibits the reaction [[the compound co-treated with Dextran Sulfate] results in increased expression of ARG1 mRNA] (PMID 25026504)
- isoliquiritigenin inhibits the reaction [[the compound co-treated with Dextran Sulfate] results in increased expression of ARG1 protein] (PMID 25026504)
- [titanium dioxide co-treated with the compound co-treated with Dextran Sulfate] results in decreased expression of ARHGAP15 mRNA (PMID 29950665)
- [titanium dioxide co-treated with the compound co-treated with Dextran Sulfate] results in increased expression of ARHGAP20 mRNA (PMID 29950665)
- [titanium dioxide co-treated with the compound co-treated with Dextran Sulfate] results in decreased expression of ARHGAP25 mRNA (PMID 29950665)
- [titanium dioxide co-treated with the compound co-treated with Dextran Sulfate] results in increased expression of ARHGAP40 mRNA (PMID 29950665)
- [titanium dioxide co-treated with the compound co-treated with Dextran Sulfate] results in decreased expression of ARHGDIB mRNA (PMID 29950665)
- [titanium dioxide co-treated with the compound co-treated with Dextran Sulfate] results in decreased expression of ARHGEF1 mRNA (PMID 29950665)
- [titanium dioxide co-treated with the compound co-treated with Dextran Sulfate] results in increased expression of ARHGEF12 mRNA (PMID 29950665)
- [titanium dioxide co-treated with the compound co-treated with Dextran Sulfate] results in decreased expression of ARHGEF6 mRNA (PMID 29950665)
- [titanium dioxide co-treated with the compound co-treated with Dextran Sulfate] results in decreased expression of ASB2 mRNA (PMID 29950665)
- [titanium dioxide co-treated with the compound co-treated with Dextran Sulfate] results in increased expression of ASIC4 mRNA (PMID 29950665)
- [titanium dioxide co-treated with the compound co-treated with Dextran Sulfate] results in decreased expression of ATP10A mRNA (PMID 29950665)
- [titanium dioxide co-treated with the compound co-treated with Dextran Sulfate] results in increased expression of ATP11B mRNA (PMID 29950665)
- [titanium dioxide co-treated with the compound co-treated with Dextran Sulfate] results in decreased expression of ATP12A mRNA (PMID 29950665)
- [titanium dioxide co-treated with the compound co-treated with Dextran Sulfate] results in increased expression of ATP1A1 mRNA (PMID 29950665)
- [titanium dioxide co-treated with the compound co-treated with Dextran Sulfate] results in increased expression of ATP1A3 mRNA (PMID 29950665)
- [titanium dioxide co-treated with the compound co-treated with Dextran Sulfate] results in decreased expression of ATP1A4 mRNA (PMID 29950665)
- [titanium dioxide co-treated with the compound co-treated with Dextran Sulfate] results in increased expression of ATP1B1 mRNA (PMID 29950665)
- [titanium dioxide co-treated with the compound co-treated with Dextran Sulfate] results in decreased expression of ATP1B3 mRNA (PMID 29950665)
- [titanium dioxide co-treated with the compound co-treated with Dextran Sulfate] results in decreased expression of ATP2A1 mRNA (PMID 29950665)
- [titanium dioxide co-treated with the compound co-treated with Dextran Sulfate] results in increased expression of ATP2A3 mRNA (PMID 29950665)
- [titanium dioxide co-treated with the compound co-treated with Dextran Sulfate] results in increased expression of ATP2B1 mRNA (PMID 29950665)
- [titanium dioxide co-treated with the compound co-treated with Dextran Sulfate] affects the expression of ATP2C2 mRNA (PMID 29950665)
- [titanium dioxide co-treated with the compound co-treated with Dextran Sulfate] results in increased expression of ATP4B mRNA (PMID 29950665)
- [titanium dioxide co-treated with the compound co-treated with Dextran Sulfate] results in increased expression of ATP6V0A2 mRNA (PMID 29950665)
- [titanium dioxide co-treated with the compound co-treated with Dextran Sulfate] results in decreased expression of ATP6V0A4 mRNA (PMID 29950665)
- [titanium dioxide co-treated with the compound co-treated with Dextran Sulfate] results in decreased expression of ATP6V0D2 mRNA (PMID 29950665)
- [titanium dioxide co-treated with the compound co-treated with Dextran Sulfate] results in increased expression of ATP6V1E2 mRNA (PMID 29950665)
- [titanium dioxide co-treated with the compound co-treated with Dextran Sulfate] results in decreased expression of ATP6V1G3 mRNA (PMID 29950665)
- [titanium dioxide co-treated with the compound co-treated with Dextran Sulfate] results in decreased expression of ATP7A mRNA (PMID 29950665)
- [titanium dioxide co-treated with the compound co-treated with Dextran Sulfate] results in increased expression of ATP8B1 mRNA (PMID 29950665)
- [titanium dioxide co-treated with the compound co-treated with Dextran Sulfate] results in decreased expression of ATP8B2 mRNA (PMID 29950665)
- [titanium dioxide co-treated with the compound co-treated with Dextran Sulfate] results in decreased expression of AVPR1A mRNA (PMID 29950665)
- [titanium dioxide co-treated with the compound co-treated with Dextran Sulfate] results in decreased expression of AVPR1B mRNA (PMID 29950665)
- [titanium dioxide co-treated with the compound co-treated with Dextran Sulfate] results in increased expression of AVPR2 mRNA (PMID 29950665)
- celastrol inhibits the reaction [[Dextran Sulfate co-treated with the compound] results in increased expression of AXIN2 mRNA] (PMID 31715269)
- celastrol inhibits the reaction [[Dextran Sulfate co-treated with the compound] results in increased expression of AXIN2 protein] (PMID 31715269)
- [Dextran Sulfate co-treated with the compound] results in increased expression of AXIN2 mRNA (PMID 31715269)
- [Dextran Sulfate co-treated with the compound] results in increased expression of AXIN2 protein (PMID 31715269)
- [titanium dioxide co-treated with the compound co-treated with Dextran Sulfate] results in increased expression of B3GNT3 mRNA (PMID 29950665)
- [titanium dioxide co-treated with the compound co-treated with Dextran Sulfate] results in decreased expression of B3GNT8 mRNA (PMID 29950665)
- [titanium dioxide co-treated with the compound co-treated with Dextran Sulfate] results in increased expression of BAAT mRNA (PMID 29950665)
- Aspirin inhibits the reaction [[the compound co-treated with Dextran Sulfate] results in increased expression of BCL2 protein] (PMID 25449198)
- [the compound co-treated with Dextran Sulfate] results in increased expression of BCL2 protein (PMID 25449198)
- Camptothecin inhibits the reaction [[the compound co-treated with Dextran Sulfate] results in increased expression of BCL2 protein] (PMID 25449198)
- Plant Extracts inhibits the reaction [[the compound co-treated with Dextran Sulfate] results in increased expression of BCL2 protein] (PMID 25449198)
- [titanium dioxide co-treated with the compound co-treated with Dextran Sulfate] results in decreased expression of BDKRB1 mRNA (PMID 29950665)
- [titanium dioxide co-treated with the compound co-treated with Dextran Sulfate] results in decreased expression of BDKRB2 mRNA (PMID 29950665)
- [titanium dioxide co-treated with the compound co-treated with Dextran Sulfate] results in increased expression of BEST1 mRNA (PMID 29950665)
- [titanium dioxide co-treated with the compound co-treated with Dextran Sulfate] results in decreased expression of BGN mRNA (PMID 29950665)
- Aspirin inhibits the reaction [[the compound co-treated with Dextran Sulfate] results in increased expression of BIRC5 protein] (PMID 25449198)
- [the compound co-treated with Dextran Sulfate] results in increased expression of BIRC5 protein (PMID 25449198)
- Camptothecin inhibits the reaction [[the compound co-treated with Dextran Sulfate] results in increased expression of BIRC5 protein] (PMID 25449198)
- Plant Extracts inhibits the reaction [[the compound co-treated with Dextran Sulfate] results in increased expression of BIRC5 protein] (PMID 25449198)
- [titanium dioxide co-treated with the compound co-treated with Dextran Sulfate] results in decreased expression of BMP1 mRNA (PMID 29950665)
- [titanium dioxide co-treated with the compound co-treated with Dextran Sulfate] results in decreased expression of BMP10 mRNA (PMID 29950665)
- [titanium dioxide co-treated with the compound co-treated with Dextran Sulfate] results in decreased expression of BMP7 mRNA (PMID 29950665)
- [titanium dioxide co-treated with the compound co-treated with Dextran Sulfate] results in decreased expression of BMPR1B mRNA (PMID 29950665)
- [titanium dioxide co-treated with the compound co-treated with Dextran Sulfate] results in increased expression of BMPR2 mRNA (PMID 29950665)
- [titanium dioxide co-treated with the compound co-treated with Dextran Sulfate] results in decreased expression of BST1 mRNA (PMID 29950665)
- [titanium dioxide co-treated with the compound co-treated with Dextran Sulfate] results in increased expression of C1GALT1 mRNA (PMID 29950665)
- [titanium dioxide co-treated with the compound co-treated with Dextran Sulfate] results in increased expression of C1GALT1C1 mRNA (PMID 29950665)
- [titanium dioxide co-treated with the compound co-treated with Dextran Sulfate] results in decreased expression of C1QA mRNA (PMID 29950665)
- [titanium dioxide co-treated with the compound co-treated with Dextran Sulfate] results in decreased expression of C1QB mRNA (PMID 29950665)
- [titanium dioxide co-treated with the compound co-treated with Dextran Sulfate] results in decreased expression of C1RA mRNA (PMID 29950665)
- [titanium dioxide co-treated with the compound co-treated with Dextran Sulfate] results in decreased expression of C1S1 mRNA (PMID 29950665)
- [titanium dioxide co-treated with the compound co-treated with Dextran Sulfate] results in decreased expression of C1S2 mRNA (PMID 29950665)
- [titanium dioxide co-treated with the compound co-treated with Dextran Sulfate] results in decreased expression of C3 mRNA (PMID 29950665)
- [titanium dioxide co-treated with the compound co-treated with Dextran Sulfate] results in decreased expression of C3AR1 mRNA (PMID 29950665)
- [titanium dioxide co-treated with the compound co-treated with Dextran Sulfate] results in decreased expression of C4B mRNA (PMID 29950665)
- [titanium dioxide co-treated with the compound co-treated with Dextran Sulfate] results in increased expression of C4BP mRNA (PMID 29950665)
- [titanium dioxide co-treated with the compound co-treated with Dextran Sulfate] results in decreased expression of C5AR1 mRNA (PMID 29950665)
- [titanium dioxide co-treated with the compound co-treated with Dextran Sulfate] results in increased expression of CAB39 mRNA (PMID 29950665)
- [titanium dioxide co-treated with the compound co-treated with Dextran Sulfate] results in increased expression of CACNA1F mRNA (PMID 29950665)
- [titanium dioxide co-treated with the compound co-treated with Dextran Sulfate] results in decreased expression of CACNA1S mRNA (PMID 29950665)
- [titanium dioxide co-treated with the compound co-treated with Dextran Sulfate] results in decreased expression of CALCA mRNA (PMID 29950665)
- [titanium dioxide co-treated with the compound co-treated with Dextran Sulfate] results in increased expression of CALCB mRNA (PMID 29950665)
- [titanium dioxide co-treated with the compound co-treated with Dextran Sulfate] results in increased expression of CALM1 mRNA (PMID 29950665)
- [titanium dioxide co-treated with the compound co-treated with Dextran Sulfate] results in decreased expression of CAMK2G mRNA (PMID 29950665)
- [titanium dioxide co-treated with the compound co-treated with Dextran Sulfate] results in decreased expression of CAMK4 mRNA (PMID 29950665)
- [titanium dioxide co-treated with the compound co-treated with Dextran Sulfate] results in decreased expression of CAMKK1 mRNA (PMID 29950665)
- [titanium dioxide co-treated with the compound co-treated with Dextran Sulfate] results in increased expression of CAR2 mRNA (PMID 29950665)
- [titanium dioxide co-treated with the compound co-treated with Dextran Sulfate] results in increased expression of CASP3 mRNA (PMID 29950665)
- [titanium dioxide co-treated with the compound co-treated with Dextran Sulfate] results in decreased expression of CBR3 mRNA (PMID 29950665)
- [titanium dioxide co-treated with the compound co-treated with Dextran Sulfate] results in increased expression of CCKBR mRNA (PMID 29950665)
- [titanium dioxide co-treated with the compound co-treated with Dextran Sulfate] results in decreased expression of CCL11 mRNA (PMID 29950665)
- [the compound co-treated with Dextran Sulfate] results in increased expression of CCL2 mRNA (PMID 39547268)
- Mesalamine inhibits the reaction [[the compound co-treated with Dextran Sulfate] results in increased expression of CCL2 mRNA] (PMID 39547268)
- neohesperidin inhibits the reaction [[the compound co-treated with Dextran Sulfate] results in increased expression of CCL2 mRNA] (PMID 39547268)
- [titanium dioxide co-treated with the compound co-treated with Dextran Sulfate] results in decreased expression of CCL2 mRNA (PMID 29950665)
- [titanium dioxide co-treated with the compound co-treated with Dextran Sulfate] results in decreased expression of CCL21A mRNA (PMID 29950665)
- [titanium dioxide co-treated with the compound co-treated with Dextran Sulfate] results in decreased expression of CCL24 mRNA (PMID 29950665)
- [titanium dioxide co-treated with the compound co-treated with Dextran Sulfate] results in increased expression of CCL25 mRNA (PMID 29950665)
- [titanium dioxide co-treated with the compound co-treated with Dextran Sulfate] results in increased expression of CCL28 mRNA (PMID 29950665)
- [titanium dioxide co-treated with the compound co-treated with Dextran Sulfate] results in decreased expression of CCL4 mRNA (PMID 29950665)
- [titanium dioxide co-treated with the compound co-treated with Dextran Sulfate] results in decreased expression of CCL7 mRNA (PMID 29950665)
- [titanium dioxide co-treated with the compound co-treated with Dextran Sulfate] results in decreased expression of CCL9 mRNA (PMID 29950665)
- celastrol inhibits the reaction [[Dextran Sulfate co-treated with the compound] results in increased expression of CCND1 mRNA] (PMID 31715269)
- celastrol inhibits the reaction [[Dextran Sulfate co-treated with the compound] results in increased expression of CCND1 protein] (PMID 31715269)
- [Dextran Sulfate co-treated with the compound] results in increased expression of CCND1 mRNA (PMID 31715269)
- [Dextran Sulfate co-treated with the compound] results in increased expression of CCND1 protein (PMID 31715269)

Compound: Azoxymethane (MeSH D001397)
